Reaction: NAD+ + Coenzyme A + Ethylene oxide <-> NADH + H+ + Acetyl-CoA (SABIO-RK)
Pathways: Chloroalkane and chloroalkene degradation; Metabolic pathways
KEGG Reaction: R05351